Phosphoprotein
KEGG compound C00562

Reactions:
ATP + Protein <=> ADP + Phosphoprotein (R00162, EC 2.7.11.1, 2.7.11.10)
Phosphoprotein + H2O <=> Protein + Orthophosphate (R00164, EC 3.1.3.16)

Comment:
Generic compound in reaction hierarchy

Cross-references:
PubChem: 3842
